Organism: Pseudomonas aeruginosa PAO1
Source: PAMDB

Reactions of these enzymes among the pathway's metabolites:
1. L-threonine => 2-oxobutanoate + ammonium; enzyme: threonine dehydratase, biosynthetic threonine deaminase (ilvA1)

Proteins:
3-isopropylmalate dehydratase small subunit (leuD, PA3120); Dihydroxy-acid dehydratase (ilvD, PA0353); 3-isopropylmalate dehydrogenase (leuB, PA3118); Acetolactate synthase isozyme 3 small subunit (ilvH, PA4695); 3-isopropylmalate dehydratase large subunit (leuC, PA3121); Branched-chain-amino-acid aminotransferase (ilvE, PA5013); Acetolactate synthase isozyme 3 large subunit (ilvI, PA4696); 2-isopropylmalate synthase (leuA, PA3792); Ketol-acid reductoisomerase (ilvC, PA4694); 2-ketoarginine decarboxylase, AruI 2-ketoarginine decarboxylase, AruI (aruI, PA4977); Threonine dehydratase biosynthetic (ilvA, PA1326); threonine dehydratase, biosynthetic threonine deaminase (ilvA1, PA0331); probable 2-isopropylmalate synthase (PA1217); probable acetolactate synthase large subunit (PA4180)

Metabolites:
Hydrogen ion; Water; NADH; NADPH; NAD+; NADP+; Ammonium; coenzyme A; Carbon dioxide; acetyl-CoA; pyruvate; 2-oxobutanoate; 2-iminobutanoate; L-Threonine; L-Leucine; L-Isoleucine; alpha-Ketoglutarate; 3-methyl-2-oxobutanoate; 2-isopropylmaleate; L-glutamate; 3-Carboxy-3-hydroxy-isocaproate; (2Z)-2-aminobut-2-enoate; 4-methyl-2-oxopentanoate; 2-Keto-3-methyl-valerate; (2R,3S)-3-isopropylmalate; (S)-2-aceto-2-hydroxybutanoate; (2S)-2-isopropyl-3-oxosuccinate; (R)-2,3-dihydroxy-3-methylpentanoate

Pathway: superpathway of branched amino acid biosynthesis (BRANCHED-CHAIN-AA-SYN-PWY)